One subsystem of iSDY_1059, a genome-scale metabolic model of Shigella dysenteriae Sd197: 234 reactions and 22 genes (part 2 of 2).

119. Glycerol-3-phosphate acyltransferase (C14:0), EC 2.3.1.15
   Glycerol 3-phosphate + Myristoyl-ACP (n-C14:0ACP) -> 1-tetradecanoyl-sn-glycerol 3-phosphate + Acyl carrier protein  (cytosol)
   Genes: acpP [SDY_2056] and plsB [SDY_4533]
   MetaNetX MNXR99855

120. Glycerol-3-phosphate acyltransferase (C14:1), EC 2.3.1.15
   Glycerol 3-phosphate + Cis-tetradec-7-enoyl-[acyl-carrier protein] (n-C14:1) -> 1-tetradec-7-enoyl-sn-glycerol 3-phosphate + Acyl carrier protein  (cytosol)
   Genes: acpP [SDY_2056] and plsB [SDY_4533]
   MetaNetX MNXR99856

121. Glycerol-3-phosphate acyltransferase (C16:0), EC 2.3.1.15
   Glycerol 3-phosphate + Palmitoyl-ACP (n-C16:0ACP) -> 1-hexadecanoyl-sn-glycerol 3-phosphate + Acyl carrier protein  (cytosol)
   Genes: acpP [SDY_2056] and plsB [SDY_4533]
   MetaNetX MNXR99857

122. Glycerol-3-phosphate acyltransferase (C16:1), EC 2.3.1.15
   Glycerol 3-phosphate + Cis-hexadec-9-enoyl-[acyl-carrier protein] (n-C16:1) -> 1-hexadec-9-enoyl-sn-glycerol 3-phosphate + Acyl carrier protein  (cytosol)
   Genes: acpP [SDY_2056] and plsB [SDY_4533]
   MetaNetX MNXR99859

123. Glycerol-3-phosphate acyltransferase (C18:0), EC 2.3.1.15
   Glycerol 3-phosphate + Octadecanoyl-ACP (n-C18:0ACP) -> 1-octadecanoyl-sn-glycerol 3-phosphate + Acyl carrier protein  (cytosol)
   Genes: acpP [SDY_2056] and plsB [SDY_4533]
   MetaNetX MNXR99860

124. Glycerol-3-phosphate acyltransferase (C18:1), EC 2.3.1.15
   Glycerol 3-phosphate + Cis-octadec-11-enoyl-[acyl-carrier protein] (n-C18:1) -> 1-octadec-11-enoyl-sn-glycerol 3-phosphate + Acyl carrier protein  (cytosol)
   Genes: acpP [SDY_2056] and plsB [SDY_4533]
   MetaNetX MNXR99862

125. Lysophospholipase L2 (2-acylglycerophosphotidate, n-C14:0), EC 3.1.1.5
   2-tetradecanoyl-sn-glycerol 3-phosphate + H2O -> Glycerol 3-phosphate + 2 H+ + Tetradecanoate (n-C14:0)  (cytosol)
   Genes: pldB [SDY_3918]
   MetaNetX MNXR101163

126. Lysophospholipase L2 (2-acylglycerophosphotidate, n-C14:1), EC 3.1.1.5
   2-tetradec-7-enoyl-sn-glycerol 3-phosphate + H2O -> Glycerol 3-phosphate + 2 H+ + Tetradecenoate (n-C14:1)  (cytosol)
   Genes: pldB [SDY_3918]
   MetaNetX MNXR101164

127. Lysophospholipase L2 (2-acylglycerophosphotidate, n-C16:0), EC 3.1.1.5
   2-hexadecanoyl-sn-glycerol 3-phosphate + H2O -> Glycerol 3-phosphate + 2 H+ + Hexadecanoate (n-C16:0)  (cytosol)
   Genes: pldB [SDY_3918]
   MetaNetX MNXR101165

128. Lysophospholipase L2 (2-acylglycerophosphotidate, n-C16:1)
   2-hexadec-9-enoyl-sn-glycerol 3-phosphate + H2O -> Glycerol 3-phosphate + 2 H+ + Hexadecenoate (n-C16:1)  (cytosol)
   Genes: pldB [SDY_3918]
   MetaNetX MNXR101166

129. Lysophospholipase L2 (2-acylglycerophosphotidate, n-C18:0), EC 3.1.1.5
   2-octadecanoyl-sn-glycerol 3-phosphate + H2O -> Glycerol 3-phosphate + 2 H+ + Octadecanoate (n-C18:0)  (cytosol)
   Genes: pldB [SDY_3918]
   MetaNetX MNXR101167

130. Lysophospholipase L2 (2-acylglycerophosphotidate, n-C18:1)
   2-octadec-11-enoyl-sn-glycerol 3-phosphate + H2O -> Glycerol 3-phosphate + 2 H+ + Octadecenoate (n-C18:1)  (cytosol)
   Genes: pldB [SDY_3918]
   MetaNetX MNXR101168

131. Lysophospholipase L2 (2-acylglycerophosphoethanolamine, n-C12:0)
   2-Acyl-sn-glycero-3-phosphoethanolamine (n-C12:0) + H2O -> Dodecanoate (n-C12:0) + Sn-Glycero-3-phosphoethanolamine + H+  (cytosol)
   Genes: pldB [SDY_3918]
   MetaNetX MNXR101183

132. Lysophospholipase L2 (2-acylglycerophosphoethanolamine, n-C14:0)
   2-Acyl-sn-glycero-3-phosphoethanolamine (n-C14:0) + H2O -> Sn-Glycero-3-phosphoethanolamine + H+ + Tetradecanoate (n-C14:0)  (cytosol)
   Genes: pldB [SDY_3918]
   MetaNetX MNXR101184

133. Lysophospholipase L2 (2-acylglycerophosphoethanolamine, n-C14:1)
   2-Acyl-sn-glycero-3-phosphoethanolamine (n-C14:1) + H2O -> Sn-Glycero-3-phosphoethanolamine + H+ + Tetradecenoate (n-C14:1)  (cytosol)
   Genes: pldB [SDY_3918]
   MetaNetX MNXR101185

134. Lysophospholipase L2 (2-acylglycerophosphoethanolamine, n-C16:0), EC 3.1.1.5
   2-Acyl-sn-glycero-3-phosphoethanolamine (n-C16:0) + H2O -> Sn-Glycero-3-phosphoethanolamine + H+ + Hexadecanoate (n-C16:0)  (cytosol)
   Genes: pldB [SDY_3918]
   MetaNetX MNXR101186

135. Lysophospholipase L2 (2-acylglycerophosphoethanolamine, n-C16:1)
   2-Acyl-sn-glycero-3-phosphoethanolamine (n-C16:1) + H2O -> Sn-Glycero-3-phosphoethanolamine + H+ + Hexadecenoate (n-C16:1)  (cytosol)
   Genes: pldB [SDY_3918]
   MetaNetX MNXR101187

136. Lysophospholipase L2 (2-acylglycerophosphoethanolamine, n-C18:0), EC 3.1.1.5
   2-Acyl-sn-glycero-3-phosphoethanolamine (n-C18:0) + H2O -> Sn-Glycero-3-phosphoethanolamine + H+ + Octadecanoate (n-C18:0)  (cytosol)
   Genes: pldB [SDY_3918]
   MetaNetX MNXR101188

137. Lysophospholipase L2 (2-acylglycerophosphoethanolamine, n-C18:1)
   2-Acyl-sn-glycero-3-phosphoethanolamine (n-C18:1) + H2O -> Sn-Glycero-3-phosphoethanolamine + H+ + Octadecenoate (n-C18:1)  (cytosol)
   Genes: pldB [SDY_3918]
   MetaNetX MNXR101189

138. Lysophospholipase L2 (2-acylglycerophosphoglycerol, n-C12:0)
   2-Acyl-sn-glycero-3-phosphoglycerol (n-C12:0) + H2O -> Dodecanoate (n-C12:0) + Glycerophosphoglycerol + H+  (cytosol)
   Genes: pldB [SDY_3918]
   MetaNetX MNXR101190

139. Lysophospholipase L2 (2-acylglycerophosphoglycerol, n-C14:0)
   2-Acyl-sn-glycero-3-phosphoglycerol (n-C14:0) + H2O -> Glycerophosphoglycerol + H+ + Tetradecanoate (n-C14:0)  (cytosol)
   Genes: pldB [SDY_3918]
   MetaNetX MNXR101191

140. Lysophospholipase L2 (2-acylglycerophosphoglycerol, n-C14:1)
   2-Acyl-sn-glycero-3-phosphoglycerol (n-C14:1) + H2O -> Glycerophosphoglycerol + H+ + Tetradecenoate (n-C14:1)  (cytosol)
   Genes: pldB [SDY_3918]
   MetaNetX MNXR101192

141. Lysophospholipase L2 (2-acylglycerophosphoglycerol, n-C16:0)
   2-Acyl-sn-glycero-3-phosphoglycerol (n-C16:0) + H2O -> Glycerophosphoglycerol + H+ + Hexadecanoate (n-C16:0)  (cytosol)
   Genes: pldB [SDY_3918]
   MetaNetX MNXR101193

142. Phosphatidylglycerol phosphate phosphatase (periplasm, n-C18:1), EC 3.1.3.27
   H2O + Phosphatidylglycerophosphate (dioctadec-11-enoyl, n-C18:1) -> Phosphatidylglycerol (dioctadec-11-enoyl, n-C18:1) + Phosphate  (periplasm)
   Genes: pgpA [SDY_0316] or pgpB [SDY_1354]
   MetaNetX MNXR102567

143. Cardiolipin synthase (periplasmic, n-C18:1)
   2 Phosphatidylglycerol (dioctadec-11-enoyl, n-C18:1) <-> Cardiolipin (tetraoctadec-11-enoyl, n-C18:1) + Glycerol  (periplasm)
   Genes: ybhO [SDY_0814] or cls [SDY_1307]
   MetaNetX MNXR96788

144. Cardiolipin hydrolase (periplasm, n-C18:1)
   Cardiolipin (tetraoctadec-11-enoyl, n-C18:1) + H2O -> H+ + 1,2-dioctadec-11-enoyl-sn-glycerol 3-phosphate + Phosphatidylglycerol (dioctadec-11-enoyl, n-C18:1)  (periplasm)
   MetaNetX MNXR96780

145. Phosphatidate phosphatase (periplasmic, n-C18:1)
   H2O + 1,2-dioctadec-11-enoyl-sn-glycerol 3-phosphate -> 1,2-Diacyl-sn-glycerol (dioctadec-11-enoyl, n-C18:1) + Phosphate  (periplasm)
   Genes: pgpB [SDY_1354]
   MetaNetX MNXR102356

146. Phospholipase A1 (phosphatidate, n-C18:1) (periplasm)
   H2O + 1,2-dioctadec-11-enoyl-sn-glycerol 3-phosphate -> 2-octadec-11-enoyl-sn-glycerol 3-phosphate + Octadecenoate (n-C18:1)  (periplasm)
   Genes: pldA [SDY_3922]
   MetaNetX MNXR102973

147. Phospholipase A2 (phosphatidate, n-C18:1) (periplasm)
   H2O + 1,2-dioctadec-11-enoyl-sn-glycerol 3-phosphate -> 1-octadec-11-enoyl-sn-glycerol 3-phosphate + H+ + Octadecenoate (n-C18:1)  (periplasm)
   Genes: pldA [SDY_3922]
   MetaNetX MNXR102995

148. Lysophospholipase L1 (2-acylglycerophosphotidate, n-C18:1) (periplasm)
   1-octadec-11-enoyl-sn-glycerol 3-phosphate + H2O -> Glycerol 3-phosphate + H+ + Octadecenoate (n-C18:1)  (periplasm)
   Genes: tesA [SDY_0404]
   MetaNetX MNXR101147

149. Phospholipase A1 (phosphatidylglycerol, n-C18:1) (periplasm)
   H2O + Phosphatidylglycerol (dioctadec-11-enoyl, n-C18:1) -> 2-Acyl-sn-glycero-3-phosphoglycerol (n-C18:1) + H+ + Octadecenoate (n-C18:1)  (periplasm)
   Genes: pldA [SDY_3922]
   MetaNetX MNXR102987

150. Phospholipase A2 (phosphatidylglycerol, n-C18:1) (periplasm)
   H2O + Phosphatidylglycerol (dioctadec-11-enoyl, n-C18:1) -> 1-Acyl-sn-glycero-3-phosphoglycerol (n-C18:1) + H+ + Octadecenoate (n-C18:1)  (periplasm)
   Genes: pldA [SDY_3922]
   MetaNetX MNXR103009

151. Lysophospholipase L1 (2-acylglycerophosphoglycerol, n-C18:1) (periplasm)
   1-Acyl-sn-glycero-3-phosphoglycerol (n-C18:1) + H2O -> Glycerophosphoglycerol + H+ + Octadecenoate (n-C18:1)  (periplasm)
   Genes: tesA [SDY_0404]
   MetaNetX MNXR101161

152. Glycerophosphodiester phosphodiesterase (Glycerophosphoglycerol), EC 3.1.4.46
   Glycerophosphoglycerol + H2O -> Glycerol 3-phosphate + Glycerol + H+  (periplasm)
   Genes: glpQ [SDY_2434]
   MetaNetX MNXR100413

153. Cardiolipin synthase (periplasmic, n-C12:0)
   2 Phosphatidylglycerol (didodecanoyl, n-C12:0) <-> Cardiolipin (tetradodecanoyl, n-C12:0) + Glycerol  (periplasm)
   Genes: ybhO [SDY_0814] or cls [SDY_1307]
   MetaNetX MNXR96781

154. Cardiolipin hydrolase (periplasm, n-C12:0)
   Cardiolipin (tetradodecanoyl, n-C12:0) + H2O -> H+ + 1,2-didodecanoyl-sn-glycerol 3-phosphate + Phosphatidylglycerol (didodecanoyl, n-C12:0)  (periplasm)
   MetaNetX MNXR96774

155. Phosphatidate phosphatase (periplasmic, n-C12:0)
   H2O + 1,2-didodecanoyl-sn-glycerol 3-phosphate -> 1,2-Diacyl-sn-glycerol (didodecanoyl, n-C12:0) + Phosphate  (periplasm)
   Genes: pgpB [SDY_1354]
   MetaNetX MNXR102347

156. Phospholipase A1 (phosphatidate, n-C12:0) (periplasm), EC 3.1.1.32
   H2O + 1,2-didodecanoyl-sn-glycerol 3-phosphate -> 2-dodecanoyl-sn-glycerol 3-phosphate + Dodecanoate (n-C12:0)  (periplasm)
   Genes: pldA [SDY_3922]
   MetaNetX MNXR102967

157. Phospholipase A2 (phosphatidate, n-C12:0) (periplasm), EC 3.1.1.4
   H2O + 1,2-didodecanoyl-sn-glycerol 3-phosphate -> 1-dodecanoyl-sn-glycerol 3-phosphate + Dodecanoate (n-C12:0) + H+  (periplasm)
   Genes: pldA [SDY_3922]
   MetaNetX MNXR102989

158. Lysophospholipase L1 (2-acylglycerophosphotidate, n-C12:0) (periplasm), EC 3.1.1.5
   1-dodecanoyl-sn-glycerol 3-phosphate + H2O -> Dodecanoate (n-C12:0) + Glycerol 3-phosphate + H+  (periplasm)
   Genes: tesA [SDY_0404]
   MetaNetX MNXR101141

159. Phospholipase A1 (phosphatidylglycerol, n-C12:0) (periplasm)
   H2O + Phosphatidylglycerol (didodecanoyl, n-C12:0) -> 2-Acyl-sn-glycero-3-phosphoglycerol (n-C12:0) + Dodecanoate (n-C12:0) + H+  (periplasm)
   Genes: pldA [SDY_3922]
   MetaNetX MNXR102981

160. Phospholipase A2 (phosphatidylglycerol, n-C12:0) (periplasm)
   H2O + Phosphatidylglycerol (didodecanoyl, n-C12:0) -> 1-Acyl-sn-glycero-3-phosphoglycerol (n-C12:0) + Dodecanoate (n-C12:0) + H+  (periplasm)
   Genes: pldA [SDY_3922]
   MetaNetX MNXR103003

161. Lysophospholipase L1 (2-acylglycerophosphoglycerol, n-C12:0) (periplasm)
   1-Acyl-sn-glycero-3-phosphoglycerol (n-C12:0) + H2O -> Dodecanoate (n-C12:0) + Glycerophosphoglycerol + H+  (periplasm)
   Genes: tesA [SDY_0404]
   MetaNetX MNXR101155

162. Cardiolipin synthase (periplasmic, n-C14:0)
   2 Phosphatidylglycerol (ditetradecanoyl, n-C14:0) <-> Cardiolipin (tetratetradecanoyl, n-C14:0) + Glycerol  (periplasm)
   Genes: cls [SDY_1307] or ybhO [SDY_0814]
   MetaNetX MNXR96782

163. Cardiolipin hydrolase (periplasm, n-C14:0)
   Cardiolipin (tetratetradecanoyl, n-C14:0) + H2O -> H+ + 1,2-ditetradecanoyl-sn-glycerol 3-phosphate + Phosphatidylglycerol (ditetradecanoyl, n-C14:0)  (periplasm)
   MetaNetX MNXR96775

164. Phosphatidate phosphatase (periplasmic, n-C14:0)
   H2O + 1,2-ditetradecanoyl-sn-glycerol 3-phosphate -> 1,2-Diacyl-sn-glycerol (ditetradecanoyl, n-C14:0) + Phosphate  (periplasm)
   Genes: pgpB [SDY_1354]
   MetaNetX MNXR102348

165. Phospholipase A1 (phosphatidate, n-C14:0) (periplasm), EC 3.1.1.32
   H2O + 1,2-ditetradecanoyl-sn-glycerol 3-phosphate -> 2-tetradecanoyl-sn-glycerol 3-phosphate + Tetradecanoate (n-C14:0)  (periplasm)
   Genes: pldA [SDY_3922]
   MetaNetX MNXR102968

166. Phospholipase A2 (phosphatidate, n-C14:0) (periplasm), EC 3.1.1.4
   H2O + 1,2-ditetradecanoyl-sn-glycerol 3-phosphate -> 1-tetradecanoyl-sn-glycerol 3-phosphate + H+ + Tetradecanoate (n-C14:0)  (periplasm)
   Genes: pldA [SDY_3922]
   MetaNetX MNXR102990

167. Lysophospholipase L1 (2-acylglycerophosphotidate, n-C14:0) (periplasm), EC 3.1.1.5
   1-tetradecanoyl-sn-glycerol 3-phosphate + H2O -> Glycerol 3-phosphate + H+ + Tetradecanoate (n-C14:0)  (periplasm)
   Genes: tesA [SDY_0404]
   MetaNetX MNXR101142

168. Phospholipase A1 (phosphatidylglycerol, n-C14:0) (periplasm)
   H2O + Phosphatidylglycerol (ditetradecanoyl, n-C14:0) -> 2-Acyl-sn-glycero-3-phosphoglycerol (n-C14:0) + H+ + Tetradecanoate (n-C14:0)  (periplasm)
   Genes: pldA [SDY_3922]
   MetaNetX MNXR102982

169. Phospholipase A2 (phosphatidylglycerol, n-C14:0) (periplasm)
   H2O + Phosphatidylglycerol (ditetradecanoyl, n-C14:0) -> 1-Acyl-sn-glycero-3-phosphoglycerol (n-C14:0) + H+ + Tetradecanoate (n-C14:0)  (periplasm)
   Genes: pldA [SDY_3922]
   MetaNetX MNXR103004

170. Lysophospholipase L1 (2-acylglycerophosphoglycerol, n-C14:0) (periplasm)
   1-Acyl-sn-glycero-3-phosphoglycerol (n-C14:0) + H2O -> Glycerophosphoglycerol + H+ + Tetradecanoate (n-C14:0)  (periplasm)
   Genes: tesA [SDY_0404]
   MetaNetX MNXR101156

171. Cardiolipin synthase (periplasmic, n-C14:1)
   2 Phosphatidylglycerol (ditetradec-7-enoyl, n-C14:1) <-> Cardiolipin (tetratetradec-7-enoyl, n-C14:1) + Glycerol  (periplasm)
   Genes: ybhO [SDY_0814] or cls [SDY_1307]
   MetaNetX MNXR96783

172. Cardiolipin hydrolase (periplasm, n-C14:1)
   Cardiolipin (tetratetradec-7-enoyl, n-C14:1) + H2O -> H+ + 1,2-ditetradec-7-enoyl-sn-glycerol 3-phosphate + Phosphatidylglycerol (ditetradec-7-enoyl, n-C14:1)  (periplasm)
   MetaNetX MNXR96776

173. Phosphatidate phosphatase (periplasmic, n-C14:1)
   H2O + 1,2-ditetradec-7-enoyl-sn-glycerol 3-phosphate -> 1,2-Diacyl-sn-glycerol (ditetradec-7-enoyl, n-C14:1) + Phosphate  (periplasm)
   Genes: pgpB [SDY_1354]
   MetaNetX MNXR102349

174. Phospholipase A1 (phosphatidate, n-C14:1) (periplasm), EC 3.1.1.32
   H2O + 1,2-ditetradec-7-enoyl-sn-glycerol 3-phosphate -> 2-tetradec-7-enoyl-sn-glycerol 3-phosphate + Tetradecenoate (n-C14:1)  (periplasm)
   Genes: pldA [SDY_3922]
   MetaNetX MNXR102969

175. Phospholipase A2 (phosphatidate, n-C14:1) (periplasm), EC 3.1.1.4
   H2O + 1,2-ditetradec-7-enoyl-sn-glycerol 3-phosphate -> 1-tetradec-7-enoyl-sn-glycerol 3-phosphate + H+ + Tetradecenoate (n-C14:1)  (periplasm)
   Genes: pldA [SDY_3922]
   MetaNetX MNXR102991

176. Lysophospholipase L1 (2-acylglycerophosphotidate, n-C14:1) (periplasm), EC 3.1.1.5
   1-tetradec-7-enoyl-sn-glycerol 3-phosphate + H2O -> Glycerol 3-phosphate + H+ + Tetradecenoate (n-C14:1)  (periplasm)
   Genes: tesA [SDY_0404]
   MetaNetX MNXR101143

177. Phospholipase A1 (phosphatidylglycerol, n-C14:1) (periplasm)
   H2O + Phosphatidylglycerol (ditetradec-7-enoyl, n-C14:1) -> 2-Acyl-sn-glycero-3-phosphoglycerol (n-C14:1) + H+ + Tetradecenoate (n-C14:1)  (periplasm)
   Genes: pldA [SDY_3922]
   MetaNetX MNXR102983

178. Phospholipase A2 (phosphatidylglycerol, n-C14:1) (periplasm)
   H2O + Phosphatidylglycerol (ditetradec-7-enoyl, n-C14:1) -> 1-Acyl-sn-glycero-3-phosphoglycerol (n-C14:1) + H+ + Tetradecenoate (n-C14:1)  (periplasm)
   Genes: pldA [SDY_3922]
   MetaNetX MNXR103005

179. Lysophospholipase L1 (2-acylglycerophosphoglycerol, n-C14:1) (periplasm)
   1-Acyl-sn-glycero-3-phosphoglycerol (n-C14:1) + H2O -> Glycerophosphoglycerol + H+ + Tetradecenoate (n-C14:1)  (periplasm)
   Genes: tesA [SDY_0404]
   MetaNetX MNXR101157

180. Cardiolipin synthase (periplasmic, n-C16:0)
   2 Phosphatidylglycerol (dihexadecanoyl, n-C16:0) <-> Cardiolipin (tetrahexadecanoyl, n-C16:0) + Glycerol  (periplasm)
   Genes: ybhO [SDY_0814] or cls [SDY_1307]
   MetaNetX MNXR96784

181. Cardiolipin hydrolase (periplasm, n-C16:0)
   Cardiolipin (tetrahexadecanoyl, n-C16:0) + H2O -> H+ + 1,2-dihexadecanoyl-sn-glycerol 3-phosphate + Phosphatidylglycerol (dihexadecanoyl, n-C16:0)  (periplasm)
   MetaNetX MNXR96777

182. Phosphatidate phosphatase (periplasmic, n-C16:0), EC 3.1.3.4
   H2O + 1,2-dihexadecanoyl-sn-glycerol 3-phosphate -> 1,2-Diacyl-sn-glycerol (dihexadecanoyl, n-C16:0) + Phosphate  (periplasm)
   Genes: pgpB [SDY_1354]
   MetaNetX MNXR102350

183. Phospholipase A1 (phosphatidate, n-C16:0) (periplasm), EC 3.1.1.32
   H2O + 1,2-dihexadecanoyl-sn-glycerol 3-phosphate -> 2-hexadecanoyl-sn-glycerol 3-phosphate + Hexadecanoate (n-C16:0)  (periplasm)
   Genes: pldA [SDY_3922]
   MetaNetX MNXR102970

184. Phospholipase A2 (phosphatidate, n-C16:0) (periplasm), EC 3.1.1.4
   H2O + 1,2-dihexadecanoyl-sn-glycerol 3-phosphate -> 1-hexadecanoyl-sn-glycerol 3-phosphate + H+ + Hexadecanoate (n-C16:0)  (periplasm)
   Genes: pldA [SDY_3922]
   MetaNetX MNXR102992

185. Lysophospholipase L1 (2-acylglycerophosphotidate, n-C16:0) (periplasm), EC 3.1.1.5
   1-hexadecanoyl-sn-glycerol 3-phosphate + H2O -> Glycerol 3-phosphate + H+ + Hexadecanoate (n-C16:0)  (periplasm)
   Genes: tesA [SDY_0404]
   MetaNetX MNXR101144

186. Phospholipase A1 (phosphatidylglycerol, n-C16:0) (periplasm)
   H2O + Phosphatidylglycerol (dihexadecanoyl, n-C16:0) -> 2-Acyl-sn-glycero-3-phosphoglycerol (n-C16:0) + H+ + Hexadecanoate (n-C16:0)  (periplasm)
   Genes: pldA [SDY_3922]
   MetaNetX MNXR102984

187. Phospholipase A2 (phosphatidylglycerol, n-C16:0) (periplasm)
   H2O + Phosphatidylglycerol (dihexadecanoyl, n-C16:0) -> 1-Acyl-sn-glycero-3-phosphoglycerol (n-C16:0) + H+ + Hexadecanoate (n-C16:0)  (periplasm)
   Genes: pldA [SDY_3922]
   MetaNetX MNXR103006

188. Lysophospholipase L1 (2-acylglycerophosphoglycerol, n-C16:0) (periplasm)
   1-Acyl-sn-glycero-3-phosphoglycerol (n-C16:0) + H2O -> Glycerophosphoglycerol + H+ + Hexadecanoate (n-C16:0)  (periplasm)
   Genes: tesA [SDY_0404]
   MetaNetX MNXR101158

189. Cardiolipin synthase (periplasmic, n-C16:1)
   2 Phosphatidylglycerol (dihexadec-9-enoyl, n-C16:1) <-> Cardiolipin (tetrahexadec-9-enoyl, n-C16:1) + Glycerol  (periplasm)
   Genes: cls [SDY_1307] or ybhO [SDY_0814]
   MetaNetX MNXR96786

190. Cardiolipin hydrolase (periplasm, n-C16:1)
   Cardiolipin (tetrahexadec-9-enoyl, n-C16:1) + H2O -> H+ + 1,2-dihexadec-9-enoyl-sn-glycerol 3-phosphate + Phosphatidylglycerol (dihexadec-9-enoyl, n-C16:1)  (periplasm)
   MetaNetX MNXR96778

191. Phosphatidate phosphatase (periplasmic, n-C16:1)
   H2O + 1,2-dihexadec-9-enoyl-sn-glycerol 3-phosphate -> 1,2-Diacyl-sn-glycerol (dihexadec-9-enoyl, n-C16:1) + Phosphate  (periplasm)
   Genes: pgpB [SDY_1354]
   MetaNetX MNXR102353

192. Phospholipase A1 (phosphatidate, n-C16:1) (periplasm)
   H2O + 1,2-dihexadec-9-enoyl-sn-glycerol 3-phosphate -> 2-hexadec-9-enoyl-sn-glycerol 3-phosphate + Hexadecenoate (n-C16:1)  (periplasm)
   Genes: pldA [SDY_3922]
   MetaNetX MNXR102971

193. Phospholipase A2 (phosphatidate, n-C16:1) (periplasm)
   H2O + 1,2-dihexadec-9-enoyl-sn-glycerol 3-phosphate -> 1-hexadec-9-enoyl-sn-glycerol 3-phosphate + H+ + Hexadecenoate (n-C16:1)  (periplasm)
   Genes: pldA [SDY_3922]
   MetaNetX MNXR102993

194. Lysophospholipase L1 (2-acylglycerophosphotidate, n-C16:1) (periplasm)
   1-hexadec-9-enoyl-sn-glycerol 3-phosphate + H2O -> Glycerol 3-phosphate + H+ + Hexadecenoate (n-C16:1)  (periplasm)
   Genes: tesA [SDY_0404]
   MetaNetX MNXR101145

195. Phospholipase A1 (phosphatidylglycerol, n-C16:1) (periplasm)
   H2O + Phosphatidylglycerol (dihexadec-9-enoyl, n-C16:1) -> 2-Acyl-sn-glycero-3-phosphoglycerol (n-C16:1) + H+ + Hexadecenoate (n-C16:1)  (periplasm)
   Genes: pldA [SDY_3922]
   MetaNetX MNXR102985

196. Phospholipase A2 (phosphatidylglycerol, n-C16:1) (periplasm)
   H2O + Phosphatidylglycerol (dihexadec-9-enoyl, n-C16:1) -> 1-Acyl-sn-glycero-3-phosphoglycerol (n-C16:1) + H+ + Hexadecenoate (n-C16:1)  (periplasm)
   Genes: pldA [SDY_3922]
   MetaNetX MNXR103007

197. Lysophospholipase L1 (2-acylglycerophosphoglycerol, n-C16:1) (periplasm)
   1-Acyl-sn-glycero-3-phosphoglycerol (n-C16:1) + H2O -> Glycerophosphoglycerol + H+ + Hexadecenoate (n-C16:1)  (periplasm)
   Genes: tesA [SDY_0404]
   MetaNetX MNXR101159

198. Cardiolipin synthase (periplasmic, n-C18:0)
   2 Phosphatidylglycerol (dioctadecanoyl, n-C18:0) <-> Cardiolipin (tetraoctadecanoyl, n-C18:0) + Glycerol  (periplasm)
   Genes: ybhO [SDY_0814] or cls [SDY_1307]
   MetaNetX MNXR96787

199. Cardiolipin hydrolase (periplasm, n-C18:0)
   Cardiolipin (tetraoctadecanoyl, n-C18:0) + H2O -> H+ + 1,2-dioctadecanoyl-sn-glycerol 3-phosphate + Phosphatidylglycerol (dioctadecanoyl, n-C18:0)  (periplasm)
   MetaNetX MNXR96779

200. Phosphatidate phosphatase (periplasmic, n-C18:0)
   H2O + 1,2-dioctadecanoyl-sn-glycerol 3-phosphate -> 1,2-Diacyl-sn-glycerol (dioctadecanoyl, n-C18:0) + Phosphate  (periplasm)
   Genes: pgpB [SDY_1354]
   MetaNetX MNXR102354

201. Phospholipase A1 (phosphatidate, n-C18:0) (periplasm), EC 3.1.1.32
   H2O + 1,2-dioctadecanoyl-sn-glycerol 3-phosphate -> 2-octadecanoyl-sn-glycerol 3-phosphate + Octadecanoate (n-C18:0)  (periplasm)
   Genes: pldA [SDY_3922]
   MetaNetX MNXR102972

202. Phospholipase A2 (phosphatidate, n-C18:0) (periplasm), EC 3.1.1.4
   H2O + 1,2-dioctadecanoyl-sn-glycerol 3-phosphate -> 1-octadecanoyl-sn-glycerol 3-phosphate + H+ + Octadecanoate (n-C18:0)  (periplasm)
   Genes: pldA [SDY_3922]
   MetaNetX MNXR102994

203. Lysophospholipase L1 (2-acylglycerophosphotidate, n-C18:0) (periplasm), EC 3.1.1.5
   1-octadecanoyl-sn-glycerol 3-phosphate + H2O -> Glycerol 3-phosphate + H+ + Octadecanoate (n-C18:0)  (periplasm)
   Genes: tesA [SDY_0404]
   MetaNetX MNXR101146

204. Phospholipase A1 (phosphatidylglycerol, n-C18:0) (periplasm)
   H2O + Phosphatidylglycerol (dioctadecanoyl, n-C18:0) -> 2-Acyl-sn-glycero-3-phosphoglycerol (n-C18:0) + H+ + Octadecanoate (n-C18:0)  (periplasm)
   Genes: pldA [SDY_3922]
   MetaNetX MNXR102986

205. Phospholipase A2 (phosphatidylglycerol, n-C18:0) (periplasm)
   H2O + Phosphatidylglycerol (dioctadecanoyl, n-C18:0) -> 1-Acyl-sn-glycero-3-phosphoglycerol (n-C18:0) + H+ + Octadecanoate (n-C18:0)  (periplasm)
   Genes: pldA [SDY_3922]
   MetaNetX MNXR103008

206. Lysophospholipase L1 (2-acylglycerophosphoglycerol, n-C18:0) (periplasm)
   1-Acyl-sn-glycero-3-phosphoglycerol (n-C18:0) + H2O -> Glycerophosphoglycerol + H+ + Octadecanoate (n-C18:0)  (periplasm)
   Genes: tesA [SDY_0404]
   MetaNetX MNXR101160

207. Phospholipase A1 (phosphatidylethanolamine, n-C12:0) (periplasm)
   H2O + Phosphatidylethanolamine (didodecanoyl, n-C12:0) -> 2-Acyl-sn-glycero-3-phosphoethanolamine (n-C12:0) + Dodecanoate (n-C12:0) + H+  (periplasm)
   Genes: pldA [SDY_3922]
   MetaNetX MNXR102974

208. Phospholipase A1 (phosphatidylethanolamine, n-C14:0) (periplasm)
   H2O + Phosphatidylethanolamine (ditetradecanoyl, n-C14:0) -> 2-Acyl-sn-glycero-3-phosphoethanolamine (n-C14:0) + H+ + Tetradecanoate (n-C14:0)  (periplasm)
   Genes: pldA [SDY_3922]
   MetaNetX MNXR102975

209. Phospholipase A1 (phosphatidylethanolamine, n-C14:1) (periplasm)
   H2O + Phosphatidylethanolamine (ditetradec-7-enoyl, n-C14:1) -> 2-Acyl-sn-glycero-3-phosphoethanolamine (n-C14:1) + H+ + Tetradecenoate (n-C14:1)  (periplasm)
   Genes: pldA [SDY_3922]
   MetaNetX MNXR102976

210. Phospholipase A1 (phosphatidylethanolamine, n-C16:0) (periplasm), EC 3.1.1.32
   H2O + Phosphatidylethanolamine (dihexadecanoyl, n-C16:0) -> 2-Acyl-sn-glycero-3-phosphoethanolamine (n-C16:0) + H+ + Hexadecanoate (n-C16:0)  (periplasm)
   Genes: pldA [SDY_3922]
   MetaNetX MNXR102977

211. Phospholipase A1 (phosphatidylethanolamine, n-C16:1) (periplasm)
   H2O + Phosphatidylethanolamine (dihexadec-9enoyl, n-C16:1) -> 2-Acyl-sn-glycero-3-phosphoethanolamine (n-C16:1) + H+ + Hexadecenoate (n-C16:1)  (periplasm)
   Genes: pldA [SDY_3922]
   MetaNetX MNXR102978

212. Phospholipase A1 (phosphatidylethanolamine, n-C18:0) (periplasm), EC 3.1.1.32
   H2O + Phosphatidylethanolamine (dioctadecanoyl, n-C18:0) -> 2-Acyl-sn-glycero-3-phosphoethanolamine (n-C18:0) + H+ + Octadecanoate (n-C18:0)  (periplasm)
   Genes: pldA [SDY_3922]
   MetaNetX MNXR102979

213. Phospholipase A1 (phosphatidylethanolamine, n-C18:1) (periplasm)
   H2O + Phosphatidylethanolamine (dioctadec-11-enoyl, n-C18:1) -> 2-Acyl-sn-glycero-3-phosphoethanolamine (n-C18:1) + H+ + Octadecenoate (n-C18:1)  (periplasm)
   Genes: pldA [SDY_3922]
   MetaNetX MNXR102980

214. Phosphatidylglycerol phosphate phosphatase (periplasm, n-C14:0), EC 3.1.3.27
   H2O + Phosphatidylglycerophosphate (didodecanoyl, n-C12:0) -> Phosphatidylglycerol (didodecanoyl, n-C12:0) + Phosphate  (periplasm)
   Genes: pgpA [SDY_0316] or pgpB [SDY_1354]
   MetaNetX MNXR102560

215. Phosphatidylglycerol phosphate phosphatase (periplasm, n-C14:0)
   H2O + Phosphatidylglycerophosphate (ditetradecanoyl, n-C14:0) -> Phosphatidylglycerol (ditetradecanoyl, n-C14:0) + Phosphate  (periplasm)
   Genes: pgpA [SDY_0316] or pgpB [SDY_1354]
   MetaNetX MNXR102561

216. Phosphatidylglycerol phosphate phosphatase (periplasm, n-C14:1)
   H2O + Phosphatidylglycerophosphate (ditetradec-7-enoyl, n-C14:1) -> Phosphatidylglycerol (ditetradec-7-enoyl, n-C14:1) + Phosphate  (periplasm)
   Genes: pgpA [SDY_0316] or pgpB [SDY_1354]
   MetaNetX MNXR102562

217. Phosphatidylglycerol phosphate phosphatase (periplasm, n-C16:0), EC 3.1.3.27
   H2O + Phosphatidylglycerophosphate (dihexadecanoyl, n-C16:0) -> Phosphatidylglycerol (dihexadecanoyl, n-C16:0) + Phosphate  (periplasm)
   Genes: pgpA [SDY_0316] or pgpB [SDY_1354]
   MetaNetX MNXR102563

218. Phosphatidylglycerol phosphate phosphatase (periplasm, n-C16:1), EC 3.1.3.27
   H2O + Phosphatidylglycerophosphate (dihexadec-9-enoyl, n-C16:1) -> Phosphatidylglycerol (dihexadec-9-enoyl, n-C16:1) + Phosphate  (periplasm)
   Genes: pgpA [SDY_0316] or pgpB [SDY_1354]
   MetaNetX MNXR102565

219. Phospholipase A2 (phosphatidylethanolamine, n-C12:0) (periplasm)
   H2O + Phosphatidylethanolamine (didodecanoyl, n-C12:0) -> 1-Acyl-sn-glycero-3-phosphoethanolamine (n-C12:0) + Dodecanoate (n-C12:0) + H+  (periplasm)
   Genes: pldA [SDY_3922]
   MetaNetX MNXR102996

220. Lysophospholipase L1 (2-acylglycerophosphoethanolamine, n-C12:0) (periplasm)
   1-Acyl-sn-glycero-3-phosphoethanolamine (n-C12:0) + H2O -> Dodecanoate (n-C12:0) + Sn-Glycero-3-phosphoethanolamine + H+  (periplasm)
   Genes: tesA [SDY_0404]
   MetaNetX MNXR101148

221. Glycerophosphodiester phosphodiesterase (Glycerophosphoethanolamine), EC 3.1.4.46, 3.1.4.2
   Sn-Glycero-3-phosphoethanolamine + H2O -> Ethanolamine + Glycerol 3-phosphate + H+  (periplasm)
   Genes: glpQ [SDY_2434]
   Rhea 29320, 29322; KEGG R01470; MetaNetX MNXR100411

222. Phospholipase A2 (phosphatidylethanolamine, n-C14:0) (periplasm)
   H2O + Phosphatidylethanolamine (ditetradecanoyl, n-C14:0) -> 1-Acyl-sn-glycero-3-phosphoethanolamine (n-C14:0) + H+ + Tetradecanoate (n-C14:0)  (periplasm)
   Genes: pldA [SDY_3922]
   MetaNetX MNXR102997

223. Lysophospholipase L1 (2-acylglycerophosphoethanolamine, n-C14:0) (periplasm)
   1-Acyl-sn-glycero-3-phosphoethanolamine (n-C14:0) + H2O -> Sn-Glycero-3-phosphoethanolamine + H+ + Tetradecanoate (n-C14:0)  (periplasm)
   Genes: tesA [SDY_0404]
   MetaNetX MNXR101149

224. Phospholipase A2 (phosphatidylethanolamine, n-C14:1) (periplasm)
   H2O + Phosphatidylethanolamine (ditetradec-7-enoyl, n-C14:1) -> 1-Acyl-sn-glycero-3-phosphoethanolamine (n-C14:1) + H+ + Tetradecenoate (n-C14:1)  (periplasm)
   Genes: pldA [SDY_3922]
   MetaNetX MNXR102998

225. Lysophospholipase L1 (2-acylglycerophosphoethanolamine, n-C14:1) (periplasm)
   1-Acyl-sn-glycero-3-phosphoethanolamine (n-C14:1) + H2O -> Sn-Glycero-3-phosphoethanolamine + H+ + Tetradecenoate (n-C14:1)  (periplasm)
   Genes: tesA [SDY_0404]
   MetaNetX MNXR101150

226. Phospholipase A2 (phosphatidylethanolamine, n-C16:0) (periplasm)
   H2O + Phosphatidylethanolamine (dihexadecanoyl, n-C16:0) -> 1-Acyl-sn-glycero-3-phosphoethanolamine (n-C16:0) + H+ + Hexadecanoate (n-C16:0)  (periplasm)
   Genes: pldA [SDY_3922]
   MetaNetX MNXR102999

227. Lysophospholipase L1 (2-acylglycerophosphoethanolamine, n-C16:0) (periplasm)
   1-Acyl-sn-glycero-3-phosphoethanolamine (n-C16:0) + H2O -> Sn-Glycero-3-phosphoethanolamine + H+ + Hexadecanoate (n-C16:0)  (periplasm)
   Genes: tesA [SDY_0404]
   Rhea 40891, 40893; MetaNetX MNXR101151

228. Phosphatidylglycerol phosphate phosphatase (periplasm, n-C18:0), EC 3.1.3.27
   H2O + Phosphatidylglycerophosphate (dioctadecanoyl, n-C18:0) -> Phosphatidylglycerol (dioctadecanoyl, n-C18:0) + Phosphate  (periplasm)
   Genes: pgpA [SDY_0316] or pgpB [SDY_1354]
   MetaNetX MNXR102566

229. Phospholipase A2 (phosphatidylethanolamine, n-C16:1) (periplasm)
   H2O + Phosphatidylethanolamine (dihexadec-9enoyl, n-C16:1) -> 1-Acyl-sn-glycero-3-phosphoethanolamine (n-C16:1) + H+ + Hexadecenoate (n-C16:1)  (periplasm)
   Genes: pldA [SDY_3922]
   MetaNetX MNXR103000

230. Lysophospholipase L1 (2-acylglycerophosphoethanolamine, n-C16:1) (periplasm)
   1-Acyl-sn-glycero-3-phosphoethanolamine (n-C16:1) + H2O -> Sn-Glycero-3-phosphoethanolamine + H+ + Hexadecenoate (n-C16:1)  (periplasm)
   Genes: tesA [SDY_0404]
   MetaNetX MNXR101152

231. Phospholipase A2 (phosphatidylethanolamine, n-C18:0) (periplasm)
   H2O + Phosphatidylethanolamine (dioctadecanoyl, n-C18:0) -> 1-Acyl-sn-glycero-3-phosphoethanolamine (n-C18:0) + H+ + Octadecanoate (n-C18:0)  (periplasm)
   Genes: pldA [SDY_3922]
   MetaNetX MNXR143296

232. Lysophospholipase L1 (2-acylglycerophosphoethanolamine, n-C18:0) (periplasm)
   1-Acyl-sn-glycero-3-phosphoethanolamine (n-C18:0) + H2O -> Sn-Glycero-3-phosphoethanolamine + H+ + Octadecanoate (n-C18:0)  (periplasm)
   Genes: tesA [SDY_0404]
   MetaNetX MNXR143196

233. Phospholipase A2 (phosphatidylethanolamine, n-C18:1) (periplasm)
   H2O + Phosphatidylethanolamine (dioctadec-11-enoyl, n-C18:1) -> 1-Acyl-sn-glycero-3-phosphoethanolamine (n-C18:1) + H+ + Octadecenoate (n-C18:1)  (periplasm)
   Genes: pldA [SDY_3922]
   MetaNetX MNXR103002

234. Lysophospholipase L1 (2-acylglycerophosphoethanolamine, n-C18:1) (periplasm)
   1-Acyl-sn-glycero-3-phosphoethanolamine (n-C18:1) + H2O -> Sn-Glycero-3-phosphoethanolamine + H+ + Octadecenoate (n-C18:1)  (periplasm)
   Genes: tesA [SDY_0404]
   MetaNetX MNXR101154

Subsystem: Glycerophospholipid Metabolism